Mitochondrial energetics
Skeletal Muscle Mitochondrial Dysfunction and Oxidative Stress in Peripheral Arterial Disease: A Unifying Mechanism and Therapeutic Target. Kyoungrae Kim, et al. Antioxidants (Basel). 2020 Dec;9(12):1304. PMC7766400, F2

Overview of mitochondrial energetics. A graphical overview of the mitochondrial energy transduction pathway. Electrons are transferred from complex carbon changes (sugars, proteins, fats) to carrier molecules (NAD+ and FAD+), which feed the electrons in the electron transport system (ETS) located in the inner mitochondrial membrane. The ETS transfers electrons across several protein complexes down a redox potential to oxygen. Consequently, the fall in redox potential powers the proton pumping capabilities of complexes I, III, and IV, which establish the proton motive force (mitochondrial membrane potential). The proton motive force is then used by the ATP synthase to drive phosphorylation of ADP to form ATP and establish the cellular energy charge (ATP/ADP), which powers all cellular work. Abbreviations: CoQ = ubiquinone/co-enzyme Q; TCA = tricarboxylic acid; ETFQOR = electron transferring flavoprotein-ubiquinone oxidoreducatase; Cyt C = cytochrome c. This figure was created with Biorender.com.
